DDX24 (Homo sapiens): relations recorded in Comparative Toxicogenomics Database
This database curates links between chemicals and genes. Its gene-to-gene pairs are inferred by rule, often only because both genes are linked to the same chemical, so the cited papers may not show a direct effect.

DDX24 has its expression controlled by PPARA [PMID 19710929].
DDX24 is affected by 17beta-estradiol [PMID 31614463]; 2,3,7,8-tetrachlorodibenzodioxine [PMID 22903824, 34747641]; 2-methylcholine [PMID 21179406]; Bisphenol B [PMID 34186270]; FR900359 [PMID 37730182]; N-methyl-4-phenylpyridinium [PMID 24806433]; Selenium [PMID 19244175]; Vitamin E [PMID 19244175]; arachidonic acid [PMID 16704987]; benzo[a]pyrene diol epoxide I [PMID 20018196]; bisphenol F [PMID 34186270]; cadmium dichloride [PMID 25596134]; caffeine [PMID 35688186]; chloroacetaldehyde [PMID 25596134]; cisplatin [PMID 25596134]; coumarin [PMID 35688186]; cyclosporin A [PMID 25596134]; hexadecanoic acid [PMID 28073184]; lead(0) [PMID 19921347]; methylmercury chloride [PMID 28001369]; ochratoxin A [PMID 30559759]; ozone [PMID 35430440]; pirinixic acid [PMID 19710929]; ribonucleotide; sodium arsenite [PMID 28595984, 34032870].
DDX24 is affected by testosterone enanthate [PMID 17440010]; triacsin C [PMID 16704987]; valproic acid [PMID 29154799].